ZDB-181026-14 hey2 during heart development
Organism: Danio rerio
Type: Gene Ontology causal activity model

Activities:
1. activity of hey2 [PMID 30355727]
   is causally upstream of or within, positive effect (+) step 2 (cardiac muscle cell proliferation) [PMID 30355727]

2. cardiac muscle cell proliferation
   part of: heart development [PMID 30355727]

Gene products: hey2